GnRH signaling pathway: The KEGG graph shows the involvement of ADCY3 and MMP2 genes driving the GnRH signaling pathway
3D genomic features across >50 diverse cell types reveal insights into the genomic architecture of childhood obesity. Khanh B Trang, et al. eLife. 2025 Jan 15;13(NA). PMC11735026, SF4_3

The four areas in each gene were colored by expression levels of such gene within the corresponding cell types: the hMSC-derived BMP2 differentiated osteoblast, the differentiated osteoblast cell line, the natural killer cell, and the skeletal myotubes

Automatic matches of the figure's words to Homo sapiens gene names (unchecked): GNRH1, GNRH2, GNRHR, MMP14, MMP2, HBEGF, EGFR, GNAS, ADCY3, ADCY8, PRKACA, PRKCA, ATF4, ITPR1, CALM1, CAMK2A, GNA11, PLCB2, MAP3K1, MAP2K3, MAPK14, MAPK7, LHB, CGB3, PLA2G4A, PLA2G4C, PLA2G4D, PLD1, PRKCSH, SRC, FGR, FYN, YES1, CDC42, MAPK8, MAP2K4, MAP2K5, MAP2K6, MAP2K7, MAP2K1, MAP2K2, JUN, JUNB, JUND, MAPK1, MAPK3, MAPK11, MAPK12, MAPK13, MAPK9, MAPK10, PTK2B, GRB2, SOS1, HRAS, RAF1, RNASE3, ELK1, KCNH4, KCNH8, EGR1, CGA, CHGA, FSHB, CAMP
